Category: 3p21.31
Organism: Homo sapiens
Source: CancerGeneCensus, chr band

Members (3):
- NCKIPSD, RHOA, SETD2